Glycan: (1,6-Anhydro-Glc)1 (GalNAc4Me)1 (GlcA4Me)1 (GlcNAc)1 (LFuc)1 (Man)2 (Xyl)1
KEGG glycan G05723

Properties
  Mass: 1375.3
  Composition: (1,6-Anhydro-Glc)1 (GalNAc4Me)1 (GlcA4Me)1 (GlcNAc)1 (LFuc)1 (Man)2 (Xyl)1

Cross-references
  CCSD
  :
  33458
